Mir467f (MGI:MGI:3783379)
GO-CAM causal activity model. Organism: Mus musculus.

Annotated activities:
- Mir467f acts causally upstream of or within cellular response to tumor necrosis factor [PMID 24349514]